Organism: Ralstonia metallidurans CH34
Source: RegPrecise 3
Regulator type: Transcription factor
Regulation mode: activator
Size: 14 genes in 8 operons
Method: comparative genomics reconstruction; positions are relative to the first gene's start codon

Regulated operons:
- pbrA-lspA. Site: ACTCTATATCTACTAGAGGTT at -26 (score 4.9). Genes: pbrA (Rmet_2303): Lead, cadmium, zinc and mercury transporting ATPase (EC 3.6.3.3); lspA (Rmet_2304): Lipoprotein signal peptidase (EC 3.4.23.36).
- pbrA-lspA. Site: ACTCTATAGTAACTAGAGGGT at -63 (score 6.2). Genes: pbrA (pMOL30_091): Lead, cadmium, zinc and mercury transporting ATPase (EC 3.6.3.3); lspA (pMOL30_090): Lipoprotein signal peptidase (EC 3.4.23.36).
- pbrR-pbrT. Site: ACCCTCTAGTTACTATAGAGT at -44 (score 6.2). Genes: pbrR (pMOL30_092): Lead resistance transcriptional regulator, MerR family; pbrT (pMOL30_093): Pb(II) uptake protein, ILT family.
- pbrR-pbrT. Site: ACCCTCTAGTTACTATAGAGT at -44 (score 6.2). Genes: pbrR (Rmet_5946): Lead resistance transcriptional regulator, MerR family; pbrT (Rmet_5945): Pb(II) uptake protein, ILT family.
- pbrA-lspA-pbrD. Site: ACTCTATAGTAACTAGAGGGT at -63 (score 6.2). Genes: pbrA (Rmet_5947): Lead, cadmium, zinc and mercury transporting ATPase (EC 3.6.3.3); lspA (Rmet_5948): Lipoprotein signal peptidase (EC 3.4.23.36); pbrD (Rmet_5949): Pb(II) binding protein.
- cadR. Site: ACCCTGTAATTACTACAGGGA at -30 (score 5.9). Genes: cadR (Rmet_3456): Cadmium resistance transcriptional regulator, MerR family.
- cadA. Site: ACCCTGTAGCGACTAAAGGGT at -46 (score 6.1). Genes: cadA (Rmet_4594): Lead, cadmium, zinc and mercury transporting ATPase (EC 3.6.3.3).
- Rpic_1752. Site: ACCCTGTAGTCACTACAGACT at -115 (score 6). Genes: Rpic_1752 (Rmet_5969): hypothetical protein.

Regulon: CadR-PbrR regulon
Biological process: Lead resistance; Cadmium resistance
Effector: Lead ion, (Pb2+); Cadmium, ion (Cd2+)
Regulator family: MerR
Regulator locus tag: Rmet_5946, pMOL30_092, Rmet_2302, Rmet_3456
Regulog: CadR-PbrR - Ralstonia
